Protein: SIAH2 (siah E3 ubiquitin protein ligase 2)
Species: Homo sapiens
Database: PhosphoSitePlus regulatory sites
Protein type: EC 6.3.2.-; EC 6.3.2.19; Ligase; Transcription, coactivator/corepressor; UBIQUITIN LIGASE; Ubiquitin conjugating system; Ubiquitin ligase
UniProt: O43255

Modified sites with a known effect (8):
- S6 phosphorylation: __MSRPSsTGPSANK | function: protein stabilization | process: carcinogenesis, induced; cell motility, induced; cell growth, induced | PMID 33536006
- S16 phosphorylation: PSANKPCsKQPPPQP | function: protein degradation; intracellular localization; enzymatic activity, induced | process: cytoskeletal reorganization | PMID 22878263; 23044042
- T26 phosphorylation: PPPQPQHtPSPAAPP | function: protein degradation; molecular association, regulation; intracellular localization; enzymatic activity, induced | process: cytoskeletal reorganization | protein binding: HIPK2 (disrupted) | PMID 19043406; 22878263; 23044042; 26751770
- S28 phosphorylation: PQPQHTPsPAAPPAA | function: protein degradation; molecular association, regulation; intracellular localization; enzymatic activity, induced | process: cytoskeletal reorganization | protein binding: HIPK2 (disrupted) | PMID 19043406; 22878263; 23044042; 26751770
- S68 phosphorylation: GGGAGPVsPQHHELT | function: protein degradation; molecular association, regulation; intracellular localization; enzymatic activity, induced | process: cytoskeletal reorganization | protein binding: HIPK2 (disrupted) | PMID 19043406; 22878263; 23044042; 26751770
- T119 phosphorylation: PTCRGALtPSIRNLA | function: protein degradation; intracellular localization; enzymatic activity, induced | process: cytoskeletal reorganization | PMID 22878263; 23044042; 26751770
- S167 phosphorylation: ICEYRPYsCPCPGAS | domain Sina | function: enzymatic activity, induced | PMID 21409570
- T279 phosphorylation: RRLTWEAtPRSIHDG | domain Sina | function: protein stabilization | process: carcinogenesis, induced; cell motility, induced; cell growth, induced | PMID 33536006
